Organism: Pelagibacter ubique (strain HTCC1062)

Sub-pathway: L-seryl-tRNA(Sec) from L-serine and tRNA(Sec)
Step 1 of 1: Serine--tRNA ligase, gene serS (SAR11_0978), UniProt Q4FM02, EC 6.1.1.11
  tRNA(Ser) + L-serine + ATP = L-seryl-tRNA(Ser) + AMP + diphosphate + H(+) [RHEA:12292]
  tRNA(Sec) + L-serine + ATP = L-seryl-tRNA(Sec) + AMP + diphosphate + H(+) [RHEA:42580]
  Location: Cytoplasm
  Evidence for the pathway: by sequence model

Pathway: selenocysteinyl-tRNA(Sec) biosynthesis (aminoacyl-trna biosynthesis) in Pelagibacter ubique (strain HTCC1062).
